Pathway: glycerophospholipid metabolism
Organism: Methanocorpusculum labreanum (strain ATCC 43576 / DSM 4855 / Z)

Class: Membrane lipid metabolism

Member: Digeranylgeranylglycerophospholipid reductase, gene Mlab_0431, UniProt A2SQK1, EC 1.3.7.11
  a 2,3-bis-O-(geranylgeranyl)-sn-glycerol 1-phospholipid + 8 reduced 2[4Fe-4S]-[ferredoxin] + 16 H(+) => a 2,3-bis-O-phytanyl-sn-glycerol 1-phospholipid + 8 oxidized 2[4Fe-4S]-[ferredoxin] [RHEA:54324]
  2,3-bis-O-(geranylgeranyl)-sn-glycerol 1-phosphate + 8 reduced 2[4Fe-4S]-[ferredoxin] + 16 H(+) => 2,3-bis-O-(phytanyl)-sn-glycerol 1-phosphate + 8 oxidized 2[4Fe-4S]-[ferredoxin] [RHEA:36159]
  a 2,3-bis-O-(geranylgeranyl)-sn-glycerol 1-phospholipid + 8 AH2 => a 2,3-bis-O-phytanyl-sn-glycerol 1-phospholipid + 8 A [RHEA:64376]
  CDP-2,3-bis-O-(geranylgeranyl)-sn-glycerol + 8 AH2 => CDP-2,3-bis-O-(phytanyl)-sn-glycerol + 8 A [RHEA:84207]
  archaetidylserine + 8 AH2 => 2,3-bis-O-phytanyl-sn-glycero-3-phospho-L-serine + 8 A [RHEA:84215]
  Cofactors: FAD
  Function: Is involved in the reduction of 2,3-digeranylgeranylglycerophospholipids (unsaturated archaeols) into 2,3-diphytanylglycerophospholipids (saturated archaeols) in the biosynthesis of archaeal membrane lipids. Catalyzes the formation of archaetidic acid (2,3-di-O-phytanyl-sn-glyceryl phosphate) from 2,3-di-O-geranylgeranylglyceryl phosphate (DGGGP) via the hydrogenation of each double bond of the isoprenoid chains. Is also probably able to reduce double bonds of geranyl groups in CDP-2,3-bis-O-(geranylgeranyl)-sn-glycerol and archaetidylserine, thus acting at various stages in the biosynthesis of archaeal membrane lipids.
  Evidence for the pathway: by sequence model
Member: Digeranylgeranylglyceryl phosphate synthase, gene Mlab_0795, UniProt A2SRL0, EC 2.5.1.42
  sn-3-O-(geranylgeranyl)glycerol 1-phosphate + (2E,6E,10E)-geranylgeranyl diphosphate = 2,3-bis-O-(geranylgeranyl)-sn-glycerol 1-phosphate + diphosphate [RHEA:18109]
  Cofactors: Mg(2+)
  Location: Cell membrane; Multi-pass membrane protein
  Evidence for the pathway: by sequence model
Member: Geranylgeranylglyceryl phosphate synthase, gene Mlab_1138, UniProt A2SSK1, EC 2.5.1.41
  sn-glycerol 1-phosphate + (2E,6E,10E)-geranylgeranyl diphosphate = sn-3-O-(geranylgeranyl)glycerol 1-phosphate + diphosphate [RHEA:23404]
  Cofactors: Mg(2+)
  Location: Cytoplasm
  Evidence for the pathway: by sequence model
Member: CDP-archaeol synthase, gene carS (Mlab_0318), UniProt A2SQ88, EC 2.7.7.67
  2,3-bis-O-(geranylgeranyl)-sn-glycerol 1-phosphate + CTP + H(+) = CDP-2,3-bis-O-(geranylgeranyl)-sn-glycerol + diphosphate [RHEA:25690]
  Cofactors: Mg(2+)
  Location: Cell membrane; Multi-pass membrane protein
  Evidence for the pathway: by sequence model
Member: Glycerol-1-phosphate dehydrogenase [NAD(P)+], gene egsA (Mlab_1308), UniProt A2ST19, EC 1.1.1.261
  sn-glycerol 1-phosphate + NAD(+) = dihydroxyacetone phosphate + NADH + H(+) [RHEA:21412]
  sn-glycerol 1-phosphate + NADP(+) = dihydroxyacetone phosphate + NADPH + H(+) [RHEA:21416]
  Cofactors: Zn(2+)
  Location: Cytoplasm
  Evidence for the pathway: by sequence model
